MNXR116769: ArsC1

Reaction: arsenate + mycothiol = arseno-mycothiol + H2O
Mass and charge balanced.
Compounds:
- arsenate (MNXM1137656; chebi:48597), HAsO4, charge -2, SMILES [H]O[As](=O)([O-])[O-]
- mycothiol (MNXM726899; chebi:16768), C17H30N2O12S, charge 0, SMILES CC(=O)N[C@@H](CS)C(=O)N[C@H]1[C@@H](O[C@@H]2[C@H](O)[C@H](O)[C@@H](O)[C@H](O)[C@H]2O)O[C@H](CO)[C@@H](O)[C@@H]1O
- arseno-mycothiol (MNXM3916; chebi:59655), C17H29AsN2O15S, charge -2, SMILES CC(=O)N[C@@H](CS[As](=O)([O-])[O-])C(=O)N[C@H]1[C@@H](O[C@@H]2[C@H](O)[C@H](O)[C@@H](O)[C@H](O)[C@H]2O)O[C@H](CO)[C@@H](O)[C@@H]1O
- H2O (WATER; mnx:WATER), H2O, charge 0, SMILES [H]O[H]
EC numbers: 2.8.4.2 (arsenate-mycothiol transferase)

The same reaction in each source database:
- MetaCyc RXN-11187: arsenate + mycothiol => mycothiol-arsenate conjugate + H2O
- Rhea 27349: mycothiol + arsenate = arseno-mycothiol + H2O
- ModelSEED rxn21471 (ArsC1; ArsC2; RXN-11187.c; arsenate-mycothiol transferase; mycothiol:arsenate S-arsenotransferase; mycothiol:arsenate transferase): H+ + Arsenate + Mycothiol = H2O + arseno-mycothiol
